Pathway: L-proline biosynthesis
Organism: Ruegeria sp. (strain TM1040) (Silicibacter sp.)

Class: Amino-acid biosynthesis

Sub-pathway: L-glutamate 5-semialdehyde from L-glutamate
Step 1 of 2: Glutamate 5-kinase, gene proB (TM1040_1204), UniProt Q1GHC9, EC 2.7.2.11
  L-glutamate + ATP = L-glutamyl 5-phosphate + ADP [RHEA:14877]
  Location: Cytoplasm
  Function: Catalyzes the transfer of a phosphate group to glutamate to form L-glutamate 5-phosphate.
  Evidence for the pathway: by sequence model
Step 2 of 2: Gamma-glutamyl phosphate reductase, gene proA (TM1040_1205), UniProt Q1GHC8, EC 1.2.1.41
  L-glutamate 5-semialdehyde + phosphate + NADP(+) = L-glutamyl 5-phosphate + NADPH + H(+) [RHEA:19541]
  Location: Cytoplasm
  Function: Catalyzes the NADPH-dependent reduction of L-glutamate 5-phosphate into L-glutamate 5-semialdehyde and phosphate. The product spontaneously undergoes cyclization to form 1-pyrroline-5-carboxylate.
  Evidence for the pathway: by sequence model
